A human signalling or metabolic network element (an asterisk marks a variant)

Definition:
DJ1* // NRF2 // TRX1

Steps:
1) DJ1* (PARK7*) has lost its interaction with NRF2 (NFE2L2).
2) NRF2 has lost its interaction with TRX1 (TXN).

Variants:
  11315v1 (DJ1*)  PARK7 mutation

Genes:
  PARK7; Parkinsonism associated deglycase (GeneID 11315)
  NFE2L2; nuclear factor, erythroid 2 like 2 (GeneID 4780)
  TXN; thioredoxin (GeneID 7295)

The network described above: Mutation-inactivated DJ1 to KEAP1-NRF2 signaling pathway
KEGG network element N01059, Homo sapiens
Type: Variant

Network maps:
  Parkinson disease (nt06463)

Pathways:
  Parkinson disease (hsa05012)

Diseases:
  Parkinson disease (H00057)

References:
  Dolgacheva LP et al. Role of DJ-1 in the mechanism of pathogenesis of Parkinson's disease. J Bioenerg Biomembr 51:175-188 (2019) doi:10.1007/s10863-019-09798-4
  Biosa A et al. Recent findings on the physiological function of DJ-1: Beyond Parkinson's disease. Neurobiol Dis 108:65-72 (2017) doi:10.1016/j.nbd.2017.08.005
  Francisqueti-Ferron FV et al. Basic Concepts on the Role of Nuclear Factor Erythroid-Derived 2-Like 2 (Nrf2) in Age-Related Diseases. Int J Mol Sci 20:E3208 (2019) doi:10.3390/ijms20133208
